# ZNF227
Organism: Homo sapiens
Identifier: Q86WZ6
Protein name: Zinc finger protein 227

Regulation collected from pathway and interaction resources:
Transcription factors without a cited paper, each regulates transcription of ZNF227: STAT1 [KEGG, PAZAR, DoRothEA confidence A]
Binding partners, no direction known: CEP70 [HuRI, IntAct; PMID 25416956, 31515488, 32296183]

Intercellular roles and location: intracellular